TRNA-queuosine biosynthesis in Geobacillus thermodenitrificans (strain NG80-2)

Class: tRNA modification

Member: S-adenosylmethionine:tRNA ribosyltransferase-isomerase, gene queA (GTNG_2519), UniProt A4IRB0, EC 2.4.99.17
  7-aminomethyl-7-carbaguanosine(34) in tRNA + S-adenosyl-L-methionine = epoxyqueuosine(34) in tRNA + adenine + L-methionine + 2 H(+) [RHEA:32155]
  Location: Cytoplasm
  Evidence for the pathway: by sequence model
Member: NADPH-dependent 7-cyano-7-deazaguanine reductase, gene queF (GTNG_0866), UniProt A4ILP0, EC 1.7.1.13
  7-aminomethyl-7-carbaguanine + 2 NADP(+) = 7-cyano-7-carbaguanine + 2 NADPH + 3 H(+) [RHEA:13409]
  Location: Cytoplasm
  Evidence for the pathway: by sequence model
Member: Queuine tRNA-ribosyltransferase, gene tgt (GTNG_2518), UniProt A4IRA9, EC 2.4.2.29
  7-aminomethyl-7-carbaguanine + guanosine(34) in tRNA = 7-aminomethyl-7-carbaguanosine(34) in tRNA + guanine [RHEA:24104]
  Cofactors: Zn(2+)
  Evidence for the pathway: by sequence model
